RHEA:15469: 1-(5-phosphoribosyl)-5-[(5-phosphoribosylamino)methylideneamino]imidazole-4-carboxamide isomerase (part 1 of 4)

Enzyme classification: EC 5.3.1.16, 1-(5-phosphoribosyl)-5-[(5-phosphoribosylamino)methylideneamino]imidazole-4-carboxamide isomerase
Equation: 1-(5-phospho-beta-D-ribosyl)-5-[(5-phospho-beta-D-ribosylamino)methylideneamino]imidazole-4-carboxamide = 5-[(5-phospho-1-deoxy-D-ribulos-1-ylimino)methylamino]-1-(5-phospho-beta-D-ribosyl)imidazole-4-carboxamide
Left side:
- 1-(5-phospho-beta-D-ribosyl)-5-[(5-phospho-beta-D-ribosylamino)methylideneamino]imidazole-4-carboxamide [1-(5-phospho-β-D-ribosyl)-5-[(5-phospho-β-D-ribosylamino)methylideneamino]imidazole-4-carboxamide(4−)]: CHEBI:58435; formula C15H21N5O15P2, charge -4; SMILES NC(=O)c1ncn([C@@H]2O[C@H](COP(=O)([O-])[O-])[C@@H](O)[C@H]2O)c1/N=C/N[C@@H]1O[C@H](COP(=O)([O-])[O-])[C@@H](O)[C@H]1O
Right side:
- 5-[(5-phospho-1-deoxy-D-ribulos-1-ylimino)methylamino]-1-(5-phospho-beta-D-ribosyl)imidazole-4-carboxamide [5-[(5-phospho-1-deoxy-D-ribulos-1-ylimino)methylamino]-1-(5-phospho-β-D-ribosyl)imidazole-4-carboxamide(4−)]: CHEBI:58525; formula C15H21N5O15P2, charge -4; SMILES NC(=O)c1ncn([C@@H]2O[C@H](COP(=O)([O-])[O-])[C@@H](O)[C@H]2O)c1NC=NCC(=O)[C@H](O)[C@H](O)COP(=O)([O-])[O-]
Reaction SMILES (left to right): NC(=O)C1=C(/N=C/N[C@@H]2O[C@H](COP(=O)([O-])[O-])[C@@H](O)[C@H]2O)N([C@@H]2O[C@H](COP(=O)([O-])[O-])[C@@H](O)[C@H]2O)C=N1>>NC(=O)C1=C(NC=NCC(=O)[C@H](O)[C@H](O)COP(=O)([O-])[O-])N([C@@H]2O[C@H](COP(=O)([O-])[O-])[C@@H](O)[C@H]2O)C=N1
Status: approved, chemically balanced.
Gene Ontology function: GO:0003949 1-(5-phosphoribosyl)-5-[(5-phosphoribosylamino)methylideneamino]imidazole-4-carboxamide isomerase activity
Cross-references: EcoCyc PRIBFAICARPISOM-RXN; MetaCyc PRIBFAICARPISOM-RXN; KEGG R04640

Enzymes curated in Swiss-Prot (639 proteins, 636 organisms):
- Arabidopsis thaliana (Mouse-ear cress): HISN3, 1-(5-phosphoribosyl)-5-[(5-phosphoribosylamino)methylideneamino] imidazole-4-carboxamide isomerase HISN3, chloroplastic (O82782; physiological direction left-to-right; experimental; PMID:9747713)
- Medicago truncatula (Barrel medic) (Medicago tribuloides): HISN3, 1-(5-phosphoribosyl)-5-[(5-phosphoribosylamino)methylideneamino] imidazole-4-carboxamide isomerase HISN3, chloroplastic (G7IFI7; physiological direction left-to-right; experimental; PMID:39186852)
- Streptomyces coelicolor (strain ATCC BAA-471 / A3(2) / M145): priA, Phosphoribosyl isomerase A (P16250; experimental; PMID:15654319)
- Acaryochloris marina (strain MBIC 11017): hisA, 1-(5-phosphoribosyl)-5-[(5-phosphoribosylamino)methylideneamino] imidazole-4-carboxamide isomerase (B0C904; by sequence model)
- Acetivibrio thermocellus (strain ATCC 27405 / DSM 1237 / JCM 9322 / NBRC 103400 / NCIMB 10682 / NRRL B-4536 / VPI 7372) (Clostridium thermocellum): hisA, 1-(5-phosphoribosyl)-5-[(5-phosphoribosylamino)methylideneamino] imidazole-4-carboxamide isomerase (A3DJF6; by sequence model)
- Acidiphilium cryptum (strain JF-5): hisA, 1-(5-phosphoribosyl)-5-[(5-phosphoribosylamino)methylideneamino] imidazole-4-carboxamide isomerase (A5FYE4; by sequence model)
- Acidithiobacillus ferrooxidans (strain ATCC 23270 / DSM 14882 / CIP 104768 / NCIMB 8455) (Ferrobacillus ferrooxidans (strain ATCC 23270)): hisA, 1-(5-phosphoribosyl)-5-[(5-phosphoribosylamino)methylideneamino] imidazole-4-carboxamide isomerase (B7JA18; by sequence model)
- Acidithiobacillus ferrooxidans (strain ATCC 53993 / BNL-5-31) (Leptospirillum ferrooxidans (ATCC 53993)): hisA, 1-(5-phosphoribosyl)-5-[(5-phosphoribosylamino)methylideneamino] imidazole-4-carboxamide isomerase (B5EQF1; by sequence model)
- Acidothermus cellulolyticus (strain ATCC 43068 / DSM 8971 / 11B): hisA, 1-(5-phosphoribosyl)-5-[(5-phosphoribosylamino)methylideneamino] imidazole-4-carboxamide isomerase (A0LTS5; by sequence model)
- Acidovorax ebreus (strain TPSY) (Diaphorobacter sp. (strain TPSY)): hisA, 1-(5-phosphoribosyl)-5-[(5-phosphoribosylamino)methylideneamino] imidazole-4-carboxamide isomerase (B9MDV7; by sequence model)
- Acidovorax sp. (strain JS42): hisA, 1-(5-phosphoribosyl)-5-[(5-phosphoribosylamino)methylideneamino] imidazole-4-carboxamide isomerase (A1W434; by sequence model)
- Acinetobacter baumannii (strain AB0057): hisA, 1-(5-phosphoribosyl)-5-[(5-phosphoribosylamino)methylideneamino] imidazole-4-carboxamide isomerase (B7IBD1; by sequence model)
- Acinetobacter baumannii (strain AB307-0294): hisA, 1-(5-phosphoribosyl)-5-[(5-phosphoribosylamino)methylideneamino] imidazole-4-carboxamide isomerase (B7GVK1; by sequence model)
- Acinetobacter baumannii (strain ACICU): hisA, 1-(5-phosphoribosyl)-5-[(5-phosphoribosylamino)methylideneamino] imidazole-4-carboxamide isomerase (B2I0N7; by sequence model)
- Acinetobacter baumannii (strain ATCC 17978 / DSM 105126 / CIP 53.77 / LMG 1025 / NCDC KC755 / 5377): hisA, 1-(5-phosphoribosyl)-5-[(5-phosphoribosylamino)methylideneamino] imidazole-4-carboxamide isomerase (A3M9N4; by sequence model)
- Acinetobacter baumannii (strain AYE): hisA, 1-(5-phosphoribosyl)-5-[(5-phosphoribosylamino)methylideneamino] imidazole-4-carboxamide isomerase (B0V8R7; by sequence model)
- Acinetobacter baumannii (strain SDF): hisA, 1-(5-phosphoribosyl)-5-[(5-phosphoribosylamino)methylideneamino] imidazole-4-carboxamide isomerase (B0VPB7; by sequence model)
- Acinetobacter baylyi (strain ATCC 33305 / BD413 / ADP1): hisA, 1-(5-phosphoribosyl)-5-[(5-phosphoribosylamino)methylideneamino] imidazole-4-carboxamide isomerase (Q6F7A5; by sequence model)
- Actinobacillus pleuropneumoniae serotype 3 (strain JL03): hisA, 1-(5-phosphoribosyl)-5-[(5-phosphoribosylamino)methylideneamino] imidazole-4-carboxamide isomerase (B0BU54; by sequence model)
- Actinobacillus pleuropneumoniae serotype 5b (strain L20): hisA, 1-(5-phosphoribosyl)-5-[(5-phosphoribosylamino)methylideneamino] imidazole-4-carboxamide isomerase (A3N3W4; by sequence model)
- Actinobacillus pleuropneumoniae serotype 7 (strain AP76): hisA, 1-(5-phosphoribosyl)-5-[(5-phosphoribosylamino)methylideneamino] imidazole-4-carboxamide isomerase (B3GZH2; by sequence model)
- Actinobacillus succinogenes (strain ATCC 55618 / DSM 22257 / CCUG 43843 / 130Z): hisA, 1-(5-phosphoribosyl)-5-[(5-phosphoribosylamino)methylideneamino] imidazole-4-carboxamide isomerase (A6VQ73; by sequence model)
- Aeromonas hydrophila subsp. hydrophila (strain ATCC 7966 / DSM 30187 / BCRC 13018 / CCUG 14551 / JCM 1027 / KCTC 2358 / NCIMB 9240 / NCTC 8049): hisA, 1-(5-phosphoribosyl)-5-[(5-phosphoribosylamino)methylideneamino] imidazole-4-carboxamide isomerase (A0KKB4; by sequence model)
- Aeromonas salmonicida (strain A449): hisA, 1-(5-phosphoribosyl)-5-[(5-phosphoribosylamino)methylideneamino] imidazole-4-carboxamide isomerase (A4SMQ0; by sequence model)
- Afipia carboxidovorans (strain ATCC 49405 / DSM 1227 / KCTC 32145 / OM5) (Oligotropha carboxidovorans): hisA, 1-(5-phosphoribosyl)-5-[(5-phosphoribosylamino)methylideneamino] imidazole-4-carboxamide isomerase (B6JCG4; by sequence model)
- Agrobacterium fabrum (strain C58 / ATCC 33970) (Agrobacterium tumefaciens (strain C58)): hisA, 1-(5-phosphoribosyl)-5-[(5-phosphoribosylamino)methylideneamino] imidazole-4-carboxamide isomerase (P58790)
- Albidiferax ferrireducens (strain ATCC BAA-621 / DSM 15236 / T118) (Rhodoferax ferrireducens): hisA, 1-(5-phosphoribosyl)-5-[(5-phosphoribosylamino)methylideneamino] imidazole-4-carboxamide isomerase (Q21U92; by sequence model)
- Alcanivorax borkumensis (strain ATCC 700651 / DSM 11573 / NCIMB 13689 / SK2): hisA, 1-(5-phosphoribosyl)-5-[(5-phosphoribosylamino)methylideneamino] imidazole-4-carboxamide isomerase (Q0VM71; by sequence model)
- Aliarcobacter butzleri (strain RM4018) (Arcobacter butzleri): hisA, 1-(5-phosphoribosyl)-5-[(5-phosphoribosylamino)methylideneamino] imidazole-4-carboxamide isomerase (A8ES24; by sequence model)
- Aliivibrio fischeri (strain ATCC 700601 / ES114) (Vibrio fischeri): hisA, 1-(5-phosphoribosyl)-5-[(5-phosphoribosylamino)methylideneamino] imidazole-4-carboxamide isomerase (Q5E634; by sequence model)
- Aliivibrio fischeri (strain MJ11) (Vibrio fischeri): hisA, 1-(5-phosphoribosyl)-5-[(5-phosphoribosylamino)methylideneamino] imidazole-4-carboxamide isomerase (B5FDA3; by sequence model)
- Aliivibrio salmonicida (strain LFI1238) (Vibrio salmonicida (strain LFI1238)): hisA, 1-(5-phosphoribosyl)-5-[(5-phosphoribosylamino)methylideneamino] imidazole-4-carboxamide isomerase (B6EJ92; by sequence model)
- Alkalilimnicola ehrlichii (strain ATCC BAA-1101 / DSM 17681 / MLHE-1): hisA, 1-(5-phosphoribosyl)-5-[(5-phosphoribosylamino)methylideneamino] imidazole-4-carboxamide isomerase (Q0A5D2; by sequence model)
- Alkaliphilus metalliredigens (strain QYMF): hisA, 1-(5-phosphoribosyl)-5-[(5-phosphoribosylamino)methylideneamino] imidazole-4-carboxamide isomerase (A6TKT5; by sequence model)
- Alteromonas mediterranea (strain DSM 17117 / CIP 110805 / LMG 28347 / Deep ecotype): hisA, 1-(5-phosphoribosyl)-5-[(5-phosphoribosylamino)methylideneamino] imidazole-4-carboxamide isomerase (B4RU63; by sequence model)
- Anaeromyxobacter dehalogenans (strain 2CP-C): hisA, 1-(5-phosphoribosyl)-5-[(5-phosphoribosylamino)methylideneamino] imidazole-4-carboxamide isomerase (Q2INW2; by sequence model)
- Anaeromyxobacter dehalogenans (strain ATCC BAA-258 / DSM 21875 / 2CP-1): hisA, 1-(5-phosphoribosyl)-5-[(5-phosphoribosylamino)methylideneamino] imidazole-4-carboxamide isomerase (B8JDL2; by sequence model)
- Anaeromyxobacter sp. (strain Fw109-5): hisA, 1-(5-phosphoribosyl)-5-[(5-phosphoribosylamino)methylideneamino] imidazole-4-carboxamide isomerase (A7H8C3; by sequence model)
- Anaeromyxobacter sp. (strain K): hisA, 1-(5-phosphoribosyl)-5-[(5-phosphoribosylamino)methylideneamino] imidazole-4-carboxamide isomerase (B4UDJ9; by sequence model)
- Aquifex aeolicus (strain VF5): hisA, 1-(5-phosphoribosyl)-5-[(5-phosphoribosylamino)methylideneamino] imidazole-4-carboxamide isomerase (O67328)
- Archaeoglobus fulgidus (strain ATCC 49558 / DSM 4304 / JCM 9628 / NBRC 100126 / VC-16): hisA, 1-(5-phosphoribosyl)-5-[(5-phosphoribosylamino)methylideneamino] imidazole-4-carboxamide isomerase (O29276)
- Aromatoleum aromaticum (strain DSM 19018 / LMG 30748 / EbN1) (Azoarcus sp. (strain EbN1)): hisA, 1-(5-phosphoribosyl)-5-[(5-phosphoribosylamino)methylideneamino] imidazole-4-carboxamide isomerase (Q5P794; by sequence model)
- Arthrobacter sp. (strain FB24): hisA, 1-(5-phosphoribosyl)-5-[(5-phosphoribosylamino)methylideneamino] imidazole-4-carboxamide isomerase (A0JUZ7; by sequence model)
- Azoarcus olearius: hisA, 1-(5-phosphoribosyl)-5-[(5-phosphoribosylamino)methylideneamino] imidazole-4-carboxamide isomerase (A1KAV5; by sequence model)
- Azobacteroides pseudotrichonymphae genomovar. CFP2: hisA, 1-(5-phosphoribosyl)-5-[(5-phosphoribosylamino)methylideneamino] imidazole-4-carboxamide isomerase (B6YQ29; by sequence model)
- Azorhizobium caulinodans (strain ATCC 43989 / DSM 5975 / JCM 20966 / LMG 6465 / NBRC 14845 / NCIMB 13405 / ORS 571): hisA, 1-(5-phosphoribosyl)-5-[(5-phosphoribosylamino)methylideneamino] imidazole-4-carboxamide isomerase (A8HYT9; by sequence model)
- Azospirillum brasilense: hisA, 1-(5-phosphoribosyl)-5-[(5-phosphoribosylamino)methylideneamino] imidazole-4-carboxamide isomerase (P26720)
- Azotobacter vinelandii (strain DJ / ATCC BAA-1303): hisA, 1-(5-phosphoribosyl)-5-[(5-phosphoribosylamino)methylideneamino] imidazole-4-carboxamide isomerase (C1DJD2; by sequence model)
- Bacillus anthracis: hisA, 1-(5-phosphoribosyl)-5-[(5-phosphoribosylamino)methylideneamino] imidazole-4-carboxamide isomerase (Q81T59; by sequence model)
- Bacillus anthracis (strain A0248): hisA, 1-(5-phosphoribosyl)-5-[(5-phosphoribosylamino)methylideneamino] imidazole-4-carboxamide isomerase (C3P505; by sequence model)
- Bacillus anthracis (strain CDC 684 / NRRL 3495): hisA, 1-(5-phosphoribosyl)-5-[(5-phosphoribosylamino)methylideneamino] imidazole-4-carboxamide isomerase (C3L9P8; by sequence model)
- Bacillus cereus (strain 03BB102): hisA, 1-(5-phosphoribosyl)-5-[(5-phosphoribosylamino)methylideneamino] imidazole-4-carboxamide isomerase (C1EMQ6; by sequence model)
- Bacillus cereus (strain AH187): hisA, 1-(5-phosphoribosyl)-5-[(5-phosphoribosylamino)methylideneamino] imidazole-4-carboxamide isomerase (B7HKD3; by sequence model)
- Bacillus cereus (strain AH820): hisA, 1-(5-phosphoribosyl)-5-[(5-phosphoribosylamino)methylideneamino] imidazole-4-carboxamide isomerase (B7JFZ4; by sequence model)
- Bacillus cereus (strain ATCC 10987 / NRS 248): hisA, 1-(5-phosphoribosyl)-5-[(5-phosphoribosylamino)methylideneamino] imidazole-4-carboxamide isomerase (P62352; by sequence model)
- Bacillus cereus (strain ATCC 14579 / DSM 31 / CCUG 7414 / JCM 2152 / NBRC 15305 / NCIMB 9373 / NCTC 2599 / NRRL B-3711): hisA, 1-(5-phosphoribosyl)-5-[(5-phosphoribosylamino)methylideneamino] imidazole-4-carboxamide isomerase (Q81G03; by sequence model)
- Bacillus cereus (strain B4264): hisA, 1-(5-phosphoribosyl)-5-[(5-phosphoribosylamino)methylideneamino] imidazole-4-carboxamide isomerase (B7HHG4; by sequence model)
- Bacillus cereus (strain G9842): hisA, 1-(5-phosphoribosyl)-5-[(5-phosphoribosylamino)methylideneamino] imidazole-4-carboxamide isomerase (B7INA2; by sequence model)
- Bacillus cereus (strain Q1): hisA, 1-(5-phosphoribosyl)-5-[(5-phosphoribosylamino)methylideneamino] imidazole-4-carboxamide isomerase (B9IUZ9; by sequence model)
- Bacillus cereus (strain ZK / E33L): hisA, 1-(5-phosphoribosyl)-5-[(5-phosphoribosylamino)methylideneamino] imidazole-4-carboxamide isomerase (Q63DW9; by sequence model)
- Bacillus cytotoxicus (strain DSM 22905 / CIP 110041 / 391-98 / NVH 391-98): hisA, 1-(5-phosphoribosyl)-5-[(5-phosphoribosylamino)methylideneamino] imidazole-4-carboxamide isomerase (A7GMU9; by sequence model)
- Bacillus licheniformis (strain ATCC 14580 / DSM 13 / JCM 2505 / CCUG 7422 / NBRC 12200 / NCIMB 9375 / NCTC 10341 / NRRL NRS-1264 / Gibson 46): hisA, 1-(5-phosphoribosyl)-5-[(5-phosphoribosylamino)methylideneamino] imidazole-4-carboxamide isomerase (Q65EG2; by sequence model)
- Bacillus mycoides (strain KBAB4) (Bacillus weihenstephanensis): hisA, 1-(5-phosphoribosyl)-5-[(5-phosphoribosylamino)methylideneamino] imidazole-4-carboxamide isomerase (A9VLH6; by sequence model)
- Bacillus pumilus (strain SAFR-032): hisA, 1-(5-phosphoribosyl)-5-[(5-phosphoribosylamino)methylideneamino] imidazole-4-carboxamide isomerase (A8FHR0; by sequence model)
- Bacillus subtilis (strain 168): hisA, 1-(5-phosphoribosyl)-5-[(5-phosphoribosylamino)methylideneamino] imidazole-4-carboxamide isomerase (O35006)
- Bacillus thuringiensis (strain Al Hakam): hisA, 1-(5-phosphoribosyl)-5-[(5-phosphoribosylamino)methylideneamino] imidazole-4-carboxamide isomerase (A0RBM1; by sequence model)
- Bacillus thuringiensis subsp. konkukian (strain 97-27): hisA, 1-(5-phosphoribosyl)-5-[(5-phosphoribosylamino)methylideneamino] imidazole-4-carboxamide isomerase (Q6HLE4; by sequence model)
- Bacillus velezensis (strain DSM 23117 / BGSC 10A6 / LMG 26770 / FZB42) (Bacillus amyloliquefaciens subsp. plantarum): hisA, 1-(5-phosphoribosyl)-5-[(5-phosphoribosylamino)methylideneamino] imidazole-4-carboxamide isomerase (A7Z963; by sequence model)
- Bacteroides fragilis (strain ATCC 25285 / DSM 2151 / CCUG 4856 / JCM 11019 / LMG 10263 / NCTC 9343 / Onslow / VPI 2553 / EN-2): hisA, 1-(5-phosphoribosyl)-5-[(5-phosphoribosylamino)methylideneamino] imidazole-4-carboxamide isomerase (Q5LBD6; by sequence model)
- Bacteroides fragilis (strain YCH46): hisA, 1-(5-phosphoribosyl)-5-[(5-phosphoribosylamino)methylideneamino] imidazole-4-carboxamide isomerase (Q64RT1; by sequence model)
- Bacteroides thetaiotaomicron (strain ATCC 29148 / DSM 2079 / JCM 5827 / CCUG 10774 / NCTC 10582 / VPI-5482 / E50): hisA, 1-(5-phosphoribosyl)-5-[(5-phosphoribosylamino)methylideneamino] imidazole-4-carboxamide isomerase (Q8A7Z5; by sequence model)
- Baumannia cicadellinicola subsp. Homalodisca coagulata: hisA, 1-(5-phosphoribosyl)-5-[(5-phosphoribosylamino)methylideneamino] imidazole-4-carboxamide isomerase (Q1LT71; by sequence model)
- Beijerinckia indica subsp. indica (strain ATCC 9039 / DSM 1715 / NCIMB 8712): hisA, 1-(5-phosphoribosyl)-5-[(5-phosphoribosylamino)methylideneamino] imidazole-4-carboxamide isomerase (B2ICL3; by sequence model)
- Bifidobacterium adolescentis (strain ATCC 15703 / DSM 20083 / NCTC 11814 / E194a): hisA, 1-(5-phosphoribosyl)-5-[(5-phosphoribosylamino)methylideneamino] imidazole-4-carboxamide isomerase (A1A2H2; by sequence model)
- Bifidobacterium animalis subsp. lactis (strain AD011): hisA, 1-(5-phosphoribosyl)-5-[(5-phosphoribosylamino)methylideneamino] imidazole-4-carboxamide isomerase (B8DSW1; by sequence model)
- Bifidobacterium longum (strain DJO10A): hisA, 1-(5-phosphoribosyl)-5-[(5-phosphoribosylamino)methylideneamino] imidazole-4-carboxamide isomerase (B3DQA4; by sequence model)
- Bifidobacterium longum (strain NCC 2705): hisA, 1-(5-phosphoribosyl)-5-[(5-phosphoribosylamino)methylideneamino] imidazole-4-carboxamide isomerase (Q8G4S5; by sequence model)
- Bifidobacterium longum subsp. infantis (strain ATCC 15697 / DSM 20088 / JCM 1222 / NCTC 11817 / S12): hisA, 1-(5-phosphoribosyl)-5-[(5-phosphoribosylamino)methylideneamino] imidazole-4-carboxamide isomerase (B7GQ51; by sequence model)
- Blochmanniella floridana: hisA, 1-(5-phosphoribosyl)-5-[(5-phosphoribosylamino)methylideneamino] imidazole-4-carboxamide isomerase (Q7VQW6; by sequence model)
- Blochmanniella pennsylvanica (strain BPEN): hisA, 1-(5-phosphoribosyl)-5-[(5-phosphoribosylamino)methylideneamino] imidazole-4-carboxamide isomerase (Q494D7; by sequence model)
- Bordetella avium (strain 197N): hisA, 1-(5-phosphoribosyl)-5-[(5-phosphoribosylamino)methylideneamino] imidazole-4-carboxamide isomerase (Q2KTT2; by sequence model)
- Bordetella bronchiseptica (strain ATCC BAA-588 / NCTC 13252 / RB50) (Alcaligenes bronchisepticus): hisA, 1-(5-phosphoribosyl)-5-[(5-phosphoribosylamino)methylideneamino] imidazole-4-carboxamide isomerase (Q7WDY0; by sequence model)
- Bordetella parapertussis (strain 12822 / ATCC BAA-587 / NCTC 13253): hisA, 1-(5-phosphoribosyl)-5-[(5-phosphoribosylamino)methylideneamino] imidazole-4-carboxamide isomerase (Q7W2Y0; by sequence model)
- Bordetella pertussis (strain Tohama I / ATCC BAA-589 / NCTC 13251): hisA, 1-(5-phosphoribosyl)-5-[(5-phosphoribosylamino)methylideneamino] imidazole-4-carboxamide isomerase (Q7VSY7; by sequence model)
- Bordetella petrii (strain ATCC BAA-461 / DSM 12804 / CCUG 43448 / CIP 107267 / Se-1111R): hisA, 1-(5-phosphoribosyl)-5-[(5-phosphoribosylamino)methylideneamino] imidazole-4-carboxamide isomerase (A9HWC3; by sequence model)
- Brachyspira hyodysenteriae (strain ATCC 49526 / WA1): hisA, 1-(5-phosphoribosyl)-5-[(5-phosphoribosylamino)methylideneamino] imidazole-4-carboxamide isomerase (C0QWR6; by sequence model)
- Bradyrhizobium diazoefficiens (strain JCM 10833 / BCRC 13528 / IAM 13628 / NBRC 14792 / USDA 110): hisA, 1-(5-phosphoribosyl)-5-[(5-phosphoribosylamino)methylideneamino] imidazole-4-carboxamide isomerase (Q89WM5; by sequence model)
- Bradyrhizobium sp. (strain BTAi1 / ATCC BAA-1182): hisA, 1-(5-phosphoribosyl)-5-[(5-phosphoribosylamino)methylideneamino] imidazole-4-carboxamide isomerase (A5E8E8; by sequence model)
- Bradyrhizobium sp. (strain ORS 278): hisA, 1-(5-phosphoribosyl)-5-[(5-phosphoribosylamino)methylideneamino] imidazole-4-carboxamide isomerase (A4YJV4; by sequence model)
- Brevibacillus brevis (strain 47 / JCM 6285 / NBRC 100599): hisA, 1-(5-phosphoribosyl)-5-[(5-phosphoribosylamino)methylideneamino] imidazole-4-carboxamide isomerase (C0Z6P5; by sequence model)
- Brucella abortus (strain 2308): hisA, 1-(5-phosphoribosyl)-5-[(5-phosphoribosylamino)methylideneamino] imidazole-4-carboxamide isomerase (Q2YQY9; by sequence model)
- Brucella abortus (strain S19): hisA, 1-(5-phosphoribosyl)-5-[(5-phosphoribosylamino)methylideneamino] imidazole-4-carboxamide isomerase (B2S983; by sequence model)
- Brucella abortus biovar 1 (strain 9-941): hisA, 1-(5-phosphoribosyl)-5-[(5-phosphoribosylamino)methylideneamino] imidazole-4-carboxamide isomerase (Q57AH4; by sequence model)
- Brucella anthropi (strain ATCC 49188 / DSM 6882 / CCUG 24695 / JCM 21032 / LMG 3331 / NBRC 15819 / NCTC 12168 / Alc 37) (Ochrobactrum anthropi): hisA, 1-(5-phosphoribosyl)-5-[(5-phosphoribosylamino)methylideneamino] imidazole-4-carboxamide isomerase (A6WX53; by sequence model)
- Brucella canis (strain ATCC 23365 / NCTC 10854 / RM-666): hisA, 1-(5-phosphoribosyl)-5-[(5-phosphoribosylamino)methylideneamino] imidazole-4-carboxamide isomerase (A9M9R8; by sequence model)
- Brucella melitensis biotype 1 (strain ATCC 23456 / CCUG 17765 / NCTC 10094 / 16M): hisA, 1-(5-phosphoribosyl)-5-[(5-phosphoribosylamino)methylideneamino] imidazole-4-carboxamide isomerase (Q8YE36)
- Brucella melitensis biotype 2 (strain ATCC 23457): hisA, 1-(5-phosphoribosyl)-5-[(5-phosphoribosylamino)methylideneamino] imidazole-4-carboxamide isomerase (C0RFX2; by sequence model)
- Brucella ovis (strain ATCC 25840 / 63/290 / NCTC 10512): hisA, 1-(5-phosphoribosyl)-5-[(5-phosphoribosylamino)methylideneamino] imidazole-4-carboxamide isomerase (A5VT42; by sequence model)
- Brucella suis (strain ATCC 23445 / NCTC 10510): hisA, 1-(5-phosphoribosyl)-5-[(5-phosphoribosylamino)methylideneamino] imidazole-4-carboxamide isomerase (B0CJI5; by sequence model)
- Brucella suis biovar 1 (strain 1330): hisA, 1-(5-phosphoribosyl)-5-[(5-phosphoribosylamino)methylideneamino] imidazole-4-carboxamide isomerase (Q8FY08; by sequence model)
- Buchnera aphidicola subsp. Acyrthosiphon pisum (strain 5A): hisA, 1-(5-phosphoribosyl)-5-[(5-phosphoribosylamino)methylideneamino] imidazole-4-carboxamide isomerase (B8D8Q6; by sequence model)
- Buchnera aphidicola subsp. Acyrthosiphon pisum (strain APS) (Acyrthosiphon pisum symbiotic bacterium): hisA, 1-(5-phosphoribosyl)-5-[(5-phosphoribosylamino)methylideneamino] imidazole-4-carboxamide isomerase (P57205)
- Buchnera aphidicola subsp. Acyrthosiphon pisum (strain Tuc7): hisA, 1-(5-phosphoribosyl)-5-[(5-phosphoribosylamino)methylideneamino] imidazole-4-carboxamide isomerase (B8D710; by sequence model)
- Buchnera aphidicola subsp. Baizongia pistaciae (strain Bp): hisA, 1-(5-phosphoribosyl)-5-[(5-phosphoribosylamino)methylideneamino] imidazole-4-carboxamide isomerase (P59520; by sequence model)
- Buchnera aphidicola subsp. Cinara cedri (strain Cc): hisA, 1-(5-phosphoribosyl)-5-[(5-phosphoribosylamino)methylideneamino] imidazole-4-carboxamide isomerase (Q058A3; by sequence model)
- Buchnera aphidicola subsp. Schizaphis graminum (strain Sg): hisA, 1-(5-phosphoribosyl)-5-[(5-phosphoribosylamino)methylideneamino] imidazole-4-carboxamide isomerase (Q9ZHE2)
- Burkholderia ambifaria (strain ATCC BAA-244 / DSM 16087 / CCUG 44356 / LMG 19182 / AMMD) (Burkholderia cepacia (strain AMMD)): hisA, 1-(5-phosphoribosyl)-5-[(5-phosphoribosylamino)methylideneamino] imidazole-4-carboxamide isomerase (Q0BIW5; by sequence model)
- Burkholderia ambifaria (strain MC40-6): hisA, 1-(5-phosphoribosyl)-5-[(5-phosphoribosylamino)methylideneamino] imidazole-4-carboxamide isomerase (B1YRW0; by sequence model)
- Burkholderia cenocepacia (strain ATCC BAA-245 / DSM 16553 / LMG 16656 / NCTC 13227 / J2315 / CF5610) (Burkholderia cepacia (strain J2315)): hisA, 1-(5-phosphoribosyl)-5-[(5-phosphoribosylamino)methylideneamino] imidazole-4-carboxamide isomerase (B4E640; by sequence model)
- Burkholderia cenocepacia (strain HI2424): hisA, 1-(5-phosphoribosyl)-5-[(5-phosphoribosylamino)methylideneamino] imidazole-4-carboxamide isomerase (A0K3V7; by sequence model)
- Burkholderia lata (strain ATCC 17760 / DSM 23089 / LMG 22485 / NCIMB 9086 / R18194 / 383): hisA, 1-(5-phosphoribosyl)-5-[(5-phosphoribosylamino)methylideneamino] imidazole-4-carboxamide isomerase (Q39K86; by sequence model)
- Burkholderia mallei (strain ATCC 23344): hisA, 1-(5-phosphoribosyl)-5-[(5-phosphoribosylamino)methylideneamino] imidazole-4-carboxamide isomerase (Q62GE4; by sequence model)
- Burkholderia mallei (strain NCTC 10229): hisA, 1-(5-phosphoribosyl)-5-[(5-phosphoribosylamino)methylideneamino] imidazole-4-carboxamide isomerase (A2S753; by sequence model)
- Burkholderia mallei (strain NCTC 10247): hisA, 1-(5-phosphoribosyl)-5-[(5-phosphoribosylamino)methylideneamino] imidazole-4-carboxamide isomerase (A3MPU5; by sequence model)
- Burkholderia mallei (strain SAVP1): hisA, 1-(5-phosphoribosyl)-5-[(5-phosphoribosylamino)methylideneamino] imidazole-4-carboxamide isomerase (A1V8H4; by sequence model)
- Burkholderia multivorans (strain ATCC 17616 / 249): hisA, 1-(5-phosphoribosyl)-5-[(5-phosphoribosylamino)methylideneamino] imidazole-4-carboxamide isomerase (Q845U8; by sequence model)
- Burkholderia orbicola (strain AU 1054): hisA, 1-(5-phosphoribosyl)-5-[(5-phosphoribosylamino)methylideneamino] imidazole-4-carboxamide isomerase (Q1BS30; by sequence model)
- Burkholderia orbicola (strain MC0-3): hisA, 1-(5-phosphoribosyl)-5-[(5-phosphoribosylamino)methylideneamino] imidazole-4-carboxamide isomerase (B1JUA4; by sequence model)
- Burkholderia pseudomallei (strain 1106a): hisA, 1-(5-phosphoribosyl)-5-[(5-phosphoribosylamino)methylideneamino] imidazole-4-carboxamide isomerase (A3P028; by sequence model)
- Burkholderia pseudomallei (strain 1710b): hisA, 1-(5-phosphoribosyl)-5-[(5-phosphoribosylamino)methylideneamino] imidazole-4-carboxamide isomerase (Q3JN01; by sequence model)
- Burkholderia pseudomallei (strain 668): hisA, 1-(5-phosphoribosyl)-5-[(5-phosphoribosylamino)methylideneamino] imidazole-4-carboxamide isomerase (A3NE94; by sequence model)
- Burkholderia pseudomallei (strain K96243): hisA, 1-(5-phosphoribosyl)-5-[(5-phosphoribosylamino)methylideneamino] imidazole-4-carboxamide isomerase (Q63Q91; by sequence model)
- Burkholderia thailandensis (strain ATCC 700388 / DSM 13276 / CCUG 48851 / CIP 106301 / E264): hisA, 1-(5-phosphoribosyl)-5-[(5-phosphoribosylamino)methylideneamino] imidazole-4-carboxamide isomerase (Q2SUA7; by sequence model)
- Burkholderia vietnamiensis (strain G4 / LMG 22486) (Burkholderia cepacia (strain R1808)): hisA, 1-(5-phosphoribosyl)-5-[(5-phosphoribosylamino)methylideneamino] imidazole-4-carboxamide isomerase (A4JAW8; by sequence model)
- Caldanaerobacter subterraneus subsp. tengcongensis (strain DSM 15242 / JCM 11007 / NBRC 100824 / MB4) (Thermoanaerobacter tengcongensis): hisA, 1-(5-phosphoribosyl)-5-[(5-phosphoribosylamino)methylideneamino] imidazole-4-carboxamide isomerase (Q8R884; by sequence model)
- Caldicellulosiruptor bescii (strain ATCC BAA-1888 / DSM 6725 / KCTC 15123 / Z-1320) (Anaerocellum thermophilum): hisA, 1-(5-phosphoribosyl)-5-[(5-phosphoribosylamino)methylideneamino] imidazole-4-carboxamide isomerase (B9MJR4; by sequence model)
- Caldicellulosiruptor saccharolyticus (strain ATCC 43494 / DSM 8903 / Tp8T 6331): hisA, 1-(5-phosphoribosyl)-5-[(5-phosphoribosylamino)methylideneamino] imidazole-4-carboxamide isomerase (A4XL21; by sequence model)
- Campylobacter concisus (strain 13826): hisA, 1-(5-phosphoribosyl)-5-[(5-phosphoribosylamino)methylideneamino] imidazole-4-carboxamide isomerase (A7ZES8; by sequence model)
- Campylobacter curvus (strain 525.92): hisA, 1-(5-phosphoribosyl)-5-[(5-phosphoribosylamino)methylideneamino] imidazole-4-carboxamide isomerase (A7GWX9; by sequence model)
- Campylobacter fetus subsp. fetus (strain 82-40): hisA, 1-(5-phosphoribosyl)-5-[(5-phosphoribosylamino)methylideneamino] imidazole-4-carboxamide isomerase (A0RQL2; by sequence model)
- Campylobacter hominis (strain ATCC BAA-381 / DSM 21671 / CCUG 45161 / LMG 19568 / NCTC 13146 / CH001A): hisA, 1-(5-phosphoribosyl)-5-[(5-phosphoribosylamino)methylideneamino] imidazole-4-carboxamide isomerase (A7I1W6; by sequence model)
- Campylobacter jejuni (strain RM1221): hisA, 1-(5-phosphoribosyl)-5-[(5-phosphoribosylamino)methylideneamino] imidazole-4-carboxamide isomerase (Q5HSJ0; by sequence model)
- Campylobacter jejuni subsp. doylei (strain ATCC BAA-1458 / RM4099 / 269.97): hisA, 1-(5-phosphoribosyl)-5-[(5-phosphoribosylamino)methylideneamino] imidazole-4-carboxamide isomerase (A7H5V3; by sequence model)
- Campylobacter jejuni subsp. jejuni serotype O:2 (strain ATCC 700819 / NCTC 11168): hisA, 1-(5-phosphoribosyl)-5-[(5-phosphoribosylamino)methylideneamino] imidazole-4-carboxamide isomerase (Q9PM74)
- Campylobacter jejuni subsp. jejuni serotype O:23/36 (strain 81-176): hisA, 1-(5-phosphoribosyl)-5-[(5-phosphoribosylamino)methylideneamino] imidazole-4-carboxamide isomerase (A1W1K3; by sequence model)
- Campylobacter jejuni subsp. jejuni serotype O:6 (strain 81116 / NCTC 11828): hisA, 1-(5-phosphoribosyl)-5-[(5-phosphoribosylamino)methylideneamino] imidazole-4-carboxamide isomerase (A8FNR3; by sequence model)
- Candida albicans (Yeast): HIS6, 1-(5-phosphoribosyl)-5-[(5-phosphoribosylamino)methylideneamino] imidazole-4-carboxamide isomerase (Q9HFV5)
- Candida glabrata (strain ATCC 2001 / BCRC 20586 / JCM 3761 / NBRC 0622 / NRRL Y-65 / CBS 138) (Yeast) (Nakaseomyces glabratus): HIS6, 1-(5-phosphoribosyl)-5-[(5-phosphoribosylamino)methylideneamino] imidazole-4-carboxamide isomerase (Q6FPN5)
- Carboxydothermus hydrogenoformans (strain ATCC BAA-161 / DSM 6008 / Z-2901): hisA, 1-(5-phosphoribosyl)-5-[(5-phosphoribosylamino)methylideneamino] imidazole-4-carboxamide isomerase (Q3AD49; by sequence model)
- Caulobacter sp. (strain K31): hisA, 1-(5-phosphoribosyl)-5-[(5-phosphoribosylamino)methylideneamino] imidazole-4-carboxamide isomerase (B0T799; by sequence model)
- Caulobacter vibrioides (strain ATCC 19089 / CIP 103742 / CB 15) (Caulobacter crescentus): hisA, 1-(5-phosphoribosyl)-5-[(5-phosphoribosylamino)methylideneamino] imidazole-4-carboxamide isomerase (Q9A230)
- Cellvibrio japonicus (strain Ueda107) (Pseudomonas fluorescens subsp. cellulosa): hisA, 1-(5-phosphoribosyl)-5-[(5-phosphoribosylamino)methylideneamino] imidazole-4-carboxamide isomerase (B3PGA3; by sequence model)
- Cenarchaeum symbiosum (strain A): hisA, 1-(5-phosphoribosyl)-5-[(5-phosphoribosylamino)methylideneamino] imidazole-4-carboxamide isomerase (A0RZ77; by sequence model)
- Cereibacter sphaeroides (strain ATCC 17023 / DSM 158 / JCM 6121 / CCUG 31486 / LMG 2827 / NBRC 12203 / NCIMB 8253 / ATH 2.4.1.) (Rhodobacter sphaeroides): hisA, 1-(5-phosphoribosyl)-5-[(5-phosphoribosylamino)methylideneamino] imidazole-4-carboxamide isomerase (P50936)
- Cereibacter sphaeroides (strain ATCC 17025 / ATH 2.4.3) (Rhodobacter sphaeroides): hisA, 1-(5-phosphoribosyl)-5-[(5-phosphoribosylamino)methylideneamino] imidazole-4-carboxamide isomerase (A4WUS7; by sequence model)
- Cereibacter sphaeroides (strain ATCC 17029 / ATH 2.4.9) (Rhodobacter sphaeroides): hisA, 1-(5-phosphoribosyl)-5-[(5-phosphoribosylamino)methylideneamino] imidazole-4-carboxamide isomerase (A3PI63; by sequence model)
- Cereibacter sphaeroides (strain KD131 / KCTC 12085) (Rhodobacter sphaeroides): hisA, 1-(5-phosphoribosyl)-5-[(5-phosphoribosylamino)methylideneamino] imidazole-4-carboxamide isomerase (B9KPC9; by sequence model)
- Chelativorans sp. (strain BNC1): hisA, 1-(5-phosphoribosyl)-5-[(5-phosphoribosylamino)methylideneamino] imidazole-4-carboxamide isomerase (Q11CK8; by sequence model)
- Chlorobaculum parvum (strain DSM 263 / NCIMB 8327) (Chlorobium vibrioforme subsp. thiosulfatophilum): hisA, 1-(5-phosphoribosyl)-5-[(5-phosphoribosylamino)methylideneamino] imidazole-4-carboxamide isomerase (B3QLK3; by sequence model)
- Chlorobaculum tepidum (strain ATCC 49652 / DSM 12025 / NBRC 103806 / TLS) (Chlorobium tepidum): hisA, 1-(5-phosphoribosyl)-5-[(5-phosphoribosylamino)methylideneamino] imidazole-4-carboxamide isomerase (Q8KF55; by sequence model)
- Chlorobium chlorochromatii (strain CaD3): hisA, 1-(5-phosphoribosyl)-5-[(5-phosphoribosylamino)methylideneamino] imidazole-4-carboxamide isomerase (Q3AT62; by sequence model)
- Chlorobium luteolum (strain DSM 273 / BCRC 81028 / 2530) (Pelodictyon luteolum): hisA, 1-(5-phosphoribosyl)-5-[(5-phosphoribosylamino)methylideneamino] imidazole-4-carboxamide isomerase (Q3B287; by sequence model)
- Chlorobium phaeobacteroides (strain BS1): hisA, 1-(5-phosphoribosyl)-5-[(5-phosphoribosylamino)methylideneamino] imidazole-4-carboxamide isomerase (B3EM61; by sequence model)
- Chlorobium phaeobacteroides (strain DSM 266 / SMG 266 / 2430): hisA, 1-(5-phosphoribosyl)-5-[(5-phosphoribosylamino)methylideneamino] imidazole-4-carboxamide isomerase (A1BDS2; by sequence model)
- Chlorobium phaeovibrioides (strain DSM 265 / 1930) (Prosthecochloris vibrioformis (strain DSM 265)): hisA, 1-(5-phosphoribosyl)-5-[(5-phosphoribosylamino)methylideneamino] imidazole-4-carboxamide isomerase (A4SG77; by sequence model)
- Chloroflexus aggregans (strain MD-66 / DSM 9485): hisA, 1-(5-phosphoribosyl)-5-[(5-phosphoribosylamino)methylideneamino] imidazole-4-carboxamide isomerase (B8G9S2; by sequence model)
- Chloroflexus aurantiacus (strain ATCC 29364 / DSM 637 / Y-400-fl): hisA, 1-(5-phosphoribosyl)-5-[(5-phosphoribosylamino)methylideneamino] imidazole-4-carboxamide isomerase (B9LI75; by sequence model)
